TGFB signaling
Transforming Growth Factor-Beta and Oxidative Stress Interplay: Implications in Tumorigenesis and Cancer Progression. Jelena Krstić, et al. Oxid Med Cell Longev. 2015;2015:654594. PMC4452864, F1

TGF-β signaling. Active TGF-β1 binds to its cell surface type II receptor (TβRII) inducing the activation of TGF-β type I receptor (ALK5/TβRI) forming a heterotetrameric complex. Active TβRI from the complex then triggers the activation of the Smad pathway: TβRI phosphorylates the receptor associated-Smads (R-Smads) Smad2,3 which in turn promotes their release from the complex with SARA from the inner face of plasma membrane. Phosphorylated Smads interact with co-Smad4 forming a heteromeric complex to be translocated into the cell nucleus, where, through the interaction with other transcription factors and corepressors or coactivators, it modulates gene expression. Active TGF-β-receptors can also activate the non-Smad signaling pathways, such as ERK1,2, p38, JNK, and NF-κB. Furthermore, the active receptor complex can activate PI3K provoking the activation of AKT and the small Rho GTPases. The activation of non-Smad signaling pathways can, in turn, initiate transcriptional or nontranscriptional activity to regulate gene and cellular responses.
